catechol degradation to 2-hydroxypentadienoate II

Organisms with evidence: Azotobacter vinelandii, Cupriavidus necator, Pseudomonas putida mt-2, Pseudomonas sp. CF600
Source: MetaCyc

Reactions in order:
1. catechol + oxygen => (2Z,4E)-2-hydroxy-6-oxohexa-2,4-dienoate + H+ (EC 1.13.11.2; CATECHOL-23-DIOXYGENASE-RXN)
   enzyme: catechol dioxygenase, gene not recorded
   enzyme: catechol 2,3-dioxygenase, gene not recorded
   enzyme: catechol 2,3-dioxygenase [Pseudomonas putida], encoded by xylE (P06622); cofactors: Fe2+
2. (2Z,4E)-2-hydroxy-6-oxohexa-2,4-dienoate + H2O + NAD+ => (2Z,4E)-2-hydroxyhexa-2,4-dienedioate + NADH + 2 H+ (EC 1.2.1.85; RXN-8527)
   enzyme: 2-hydroxymuconate 6-semialdehyde dehydrogenase, gene not recorded; inhibited by Zn2+, Hg2+, Cu2+, p-chloromercuribenzoate, N-ethylmaleimide, iodoacetate
   enzyme: 2-hydroxymuconate semialdehyde dehydrogenase [Pseudomonas putida], encoded by xylG (P23105)
   enzyme: 2-hydroxymuconate-6-semialdehyde dehydrogenase [Paenibacillus sp. JJ-1b], encoded by praB (C4TP02)
3. (2Z,4E)-2-hydroxyhexa-2,4-dienedioate <=> (3E)-2-oxohex-3-enedioate (EC 5.3.2.6; RXN-8529)
   enzyme: 4-oxalocrotonate tautomerase [Paenibacillus sp. JJ-1b], encoded by praC (C4TP07)
   enzyme: 2-hydroxymuconate tautomerase [Comamonas testosteroni], encoded by cnbG (Q38M36)
   enzyme: 2-hydroxymuconate tautomerase [Pseudomonas putida], encoded by xylH (Q01468)
   enzyme: 4-oxalocrotonate tautomerase, gene not recorded (protein 4-oxalocrotonate tautomerase subunit); inhibited by tiron, 2-oxopent-4-enoate, p-chloromercuribenzoate, iodoacetate, 2-oxovalerate, Zn2+, Mg2+, oxaloacetate, Ca2+, Mn2+, K+
4. (3E)-2-oxohex-3-enedioate + H+ => (2Z)-2-hydroxypenta-2,4-dienoate + CO2 (EC 4.1.1.77; 4.1.1.77-RXN)
   enzyme: 2-oxo-3-hexenedioate decarboxylase [Comamonas testosteroni], encoded by cnbF (Q38M37)
   enzyme: 2-oxo-3-hexenedioate decarboxylase [Pseudomonas putida], encoded by xylI (P49155)
   enzyme: 2-oxo-3-hexenedioate decarboxylase, gene not recorded; cofactors: Mg2+; inhibited by Fe2+, Mn2+, tiron, N-ethylmaleimide, iodoacetate, ferricyanide, p-chloromercuribenzoate, Co2+
   enzyme: 2-oxo-3-hexenedioate decarboxylase [Paenibacillus sp. JJ-1b], encoded by praD (C4TP06)
   enzyme: 2-oxo-3-hexenedioate decarboxylase [Pseudomonas fluorescens], encoded by nbaG (Q83V28)
   enzyme: 2-oxo-3-hexenedioate decarboxylase [Pseudomonas sp. AP3], encoded by amnE (Q9KWS3); cofactors: Mg2+, Mn2+; inhibited by Ag+, Fe2+, Fe3+, Cu2+

Genes (11): xylE, xylG, praB, praC, cnbG, xylH, cnbF, xylI, praD, nbaG, amnE

Identifier: PWY-5419
Synonyms: catechol degradation, meta-cleavage
Pathway class: Catechol Degradation
Part of: toluene degradation IV (aerobic) (via catechol); superpathway of aerobic toluene degradation; catechol degradation II (meta-cleavage pathway); meta cleavage pathway of aromatic compounds; superpathway of aromatic compound degradation via 2-hydroxypentadienoate
Linked pathways: (2Z)-2-hydroxypenta-2,4-dienoate -> 2-hydroxypenta-2,4-dienoate degradation
Expected taxonomic range: Actinobacteria; Pseudomonadota
Key reactions: catechol 2,3-dioxygenase
References: PMID 4325686

Summary:
Some bacteria catalyze the breakdown of catechol using one or more variants of the meta-cleavage pathway. For more discussion of this pathway, please see catechol degradation II (meta-cleavage pathway).
